Reaction: H2O + Deacetylcephalosporin C <-> Substituted beta-amino acid (SABIO-RK)

Escherichia coli: beta-lactamase (EC 3.5.2.6), ampC (P00811). Source: Catalytic mechanism of active-site serine beta-lactamases: role of the conserved hydroxy group of the Lys-Thr(Ser)-Gly triad (PMID 8042993).
  Deacetylcephalosporin C + H2O => Substituted beta-amino acid
  H2O + Deacetylcephalosporin C => Substituted beta-amino acid; rate law Michaelis-Menten; recombinant; Km(Deacetylcephalosporin C) 5e-05 ± 4e-06 M, kcat 364 ± 7 s^-1, kcat/Km(Deacetylcephalosporin C) 7.2e+06 ± 6e+05 M^-1 s^-1
Escherichia coli: beta-lactamase (EC 3.5.2.6), TEM-1 (Q6SJ61). Source: Catalytic mechanism of active-site serine beta-lactamases: role of the conserved hydroxy group of the Lys-Thr(Ser)-Gly triad (PMID 8042993).
  H2O + Deacetylcephalosporin C => Substituted beta-amino acid; rate law Michaelis-Menten; recombinant; Km(Deacetylcephalosporin C) 0.00053 ± 8e-05 M, kcat/Km(Deacetylcephalosporin C) 2.1e+04 ± 3000 M^-1 s^-1, kcat 11 ± 1 s^-1
  H2O + Deacetylcephalosporin C => Substituted beta-amino acid